MT-CO3: pathway-derived functional interactions
Reactome functional interaction network. Organism: Homo sapiens.

MT-CO3 inhibits (-) and is acted on by [activation, inhibition] HIGD1C.
MT-CO3 is acted on by [activation] HIGD1A, HIGD2A, RAB5IF.
MT-CO3 is functionally linked, without direction, to [catalysis, inhibition] CYCS.
MT-CO3 is functionally linked, without direction, to [same complex, same reaction, shared input] COX4I1, COX4I2, COX5A, COX6A1, COX6A2, COX6B1, COX6B2, COX6C, COX7A1, COX7A2, COX7A2L, COX7B, COX7C, COX8A, COX8C, MT-CO1, MT-CO2, NDUFA4.
MT-CO3 is functionally linked, without direction, to [same complex, same reaction] COX5B.
MT-CO3 is functionally linked, without direction, to [shared input] CMC1, COA1, COA3, COX14, SMIM20, SURF1.